One subsystem of Ankrah2021 - Genome scale metabolic model of Drosophila gut microbe Acetobacter pomorum (BioModels MODEL2002040003), a genome-scale metabolic model of Acetobacter pomorum: 4 reactions and 1 gene.

1. Acyl-CoA dehydrogenase (hexanoyl-CoA), EC 1.3.8.1
   Flavin adenine dinucleotide oxidized + Hexanoyl-CoA (n-C6:0CoA) ⇌ Flavin adenine dinucleotide reduced + trans-Hex-2-enoyl-CoA  (cytoplasm)
   Genes: ApDm4_2089

2. Acyl-CoA dehydrogenase (butanoyl-CoA), EC 1.3.8.1
   Crotonoyl-CoA + H+ + Nicotinamide adenine dinucleotide - reduced → Butanoyl-CoA + Nicotinamide adenine dinucleotide  (cytoplasm)
   Genes: ApDm4_2089

3. Acyl CoA dehydrogenase  isobutyryl CoA, EC 1.3.8.1
   2 Isobutyryl-CoA + O2 → 2 2-Methylprop-2-enoyl-CoA + 2 H2O  (cytoplasm)
   Genes: ApDm4_2089

4. Acyl CoA dehydrogenase  2 methylbutnoyl CoA, EC 1.3.8.1
   2 2-Methylbutanoyl-CoA + O2 → 2 Trans-2-Methylbut-2-enoyl-CoA + 2 H2O  (cytoplasm)
   Genes: ApDm4_2089

Subsystem: Fatty acid metabolism